# acidic leucine-rich nuclear phosphoprotein 32 family member B
KEGG ortholog K18647
Symbol: ANP32B

[Functional classification]
  KEGG Orthology (KO) > Brite Hierarchies > Protein families: genetic information processing > Messenger RNA biogenesis
  KEGG Orthology (KO) > Brite Hierarchies > Protein families: signaling and cellular processes > Exosome
  Messenger RNA biogenesis > Eukaryotic type > mRNA surveillance and transport factors > Transport factors > Ran-mediated transport factors
  Exosome > Exosomal proteins > Exosomal proteins of haemopoietic cells  (B-cell, T-cell, DC-cell, reticulocyte, and mast cell)

[Genes in model organisms]
  Homo sapiens (human): ANP32B
  Mus musculus (house mouse): Anp32b
  Rattus norvegicus (rat): Anp32b
  Danio rerio (zebrafish): anp32b
  Oryza sativa japonica (Japanese rice): OsJ_12028

[References]
  Matilla A and Radrizzani M. The Anp32 family of proteins containing leucine-rich repeats. Cerebellum 4:7-18 (2005) doi:10.1080/14734220410019020
  Gallouzi IE and Steitz JA. Delineation of mRNA export pathways by the use of cell-permeable peptides. Science 294:1895-901 (2001) doi:10.1126/science.1064693
